MNXR147892: alkane 1-monooxygenase

Reaction: 2 H(+) + octane + O2 + 2 a reduced rubredoxin = octan-1-ol + 2 an oxidized rubredoxin + H2O
Mass and charge balanced.
Compounds:
- H(+) (MNXM1; mnx:PROTON), H, charge 1, SMILES [H+]
- octane (MNXM5860; chebi:17590), C8H18, charge 0, SMILES CCCCCCCC
- O2 (MNXM735438; chebi:15379), O2, charge 0, SMILES O=O
- a reduced rubredoxin (MNXM739106; metacycM:Reduced-Rubredoxins), Fe*8, charge 2, SMILES [*][*][Fe+2]([*][*])([*][*])[*][*]
- octan-1-ol (MNXM2410; chebi:16188), C8H18O, charge 0, SMILES CCCCCCCCO
- an oxidized rubredoxin (MNXM739054; metacycM:Oxidized-Rubredoxins), Fe*8, charge 3, SMILES [*][*][Fe+3]([*][*])([*][*])[*][*]
- H2O (WATER; mnx:WATER), H2O, charge 0, SMILES [H]O[H]
EC numbers: 1.14.15.3 (alkane 1-monooxygenase)

The same reaction in each source database:
- MetaCyc ALKANE-1-MONOOXYGENASE-RXN: octane + dioxygen + 2 a reduced rubredoxin + 2 H+ => octan-1-ol + H2O + 2 an oxidized rubredoxin
